H 35-25
organism not stated, Comparative Toxicogenomics Database, MeSH C004380

Interactions in context:
- H 35-25 binds to and results in decreased activity of ADRB2 protein (PMID 212150)
